# The Mastoparin Peptide 1 (MPP1) Family (TC 1.C.118)

Transporter Classification Database family. Class 1: Channels/Pores; subclass 1.C: Pore-Forming Toxins (Proteins and Peptides).

Mastoparin peptides form short (~14 aa) amphipathic peptdies in membranes that oligomerize to form channels in the membranes of target organism. Polybia-MP1 (MP1) is a bioactive host-defense peptide with known anticancer properties. Its activity is dependent on phosphatidylserine (PS) and phosphatidyl ethanolamine (PE) in the outer leaflet of cell membranes. PS and PE synergistically combine to enhance membrane poration by MP1, implying that the combined enrichment of both these lipids in the outer leaflet plays a role (Leite et al. 2015). As mediators of innate immunity, neutrophils respond to chemoattractants by adopting a highly polarized morphology. Efficient chemotaxis requires the formation of one prominent pseudopod at the cell front characterized by actin polymerization, while local inhibition suppresses the formation of rear and lateral protrusions. This asymmetric control of signaling pathways is required for directional migration along a chemotactic gradient. The MAGUK protein p55/MPP1 is a mediator of the frontness signal required for neutrophil polarization (Quinn et al. 2009). Construction of a p55 knockout (p55−/−) mouse allowed demonstration that p55−/− neutrophils form multiple transient pseudopods upon chemotactic stimulation and do not migrate efficiently in vitro. Upon agonist stimulation, p55 is rapidly recruited to the leading edge of neutrophils in mice and humans. Total F-actin polymerization, along with Rac1 and RhoA activation, appear to be normal in p55−/− neutrophils. Phosphorylation of Akt is significantly decreased in p55−/− neutrophils upon chemotactic stimulation. The activity of immunoprecipitated phosphatidylinositol 3-kinase γ (PI3Kγ), responsible for chemoattractant-induced synthesis of PIP3 and Akt phosphorylation, is unperturbed in p55−/− neutrophils. Although the total amount of PIP3 is normal in p55−/− neutrophils, PIP3 is diffusely localized and forms punctate aggregates in activated p55−/− neutrophils, as compared to its accumulation at the leading edge membrane in the wild type neutrophils. Together, these results show that p55 is required for neutrophil polarization by regulating Akt phosphorylation through a mechanism that is independent of PI3Kγ activity (Quinn et al. 2009).